MNXR163623: L-proline--[L-prolyl-carrier protein] ligase

Reaction: Peptidyl-carrier protein + (L-Prolyl)adenylate = AMP + L-Prolyl-[pcp]
Not balanced or not checked.
EC numbers: 6.2.1.53 (L-proline--[L-prolyl-carrier protein] ligase)

The same reaction in each source database:
- KEGG R12057: (L-Prolyl)adenylate + Peptidyl-carrier protein <=> AMP + L-Prolyl-[pcp]
